glyoxylate cycle

Organism: Escherichia coli K-12 MG1655
Source: EcoCyc 27.1

Reactions in order:
1. cis-aconitate + H2O <=> D-threo-isocitrate (EC 4.2.1.3; ACONITATEHYDR-RXN)
   enzyme: D-threo-isocitrate hydro-lyase, encoded by acnB (b0118); cofactors: [4Fe-4S] iron-sulfur cluster; Km D-threo-isocitrate 51 µM, cis-aconitate 16 µM; evidence: experimental, PMID 10585860, 19116142, 8932712. Note: The enzyme shows weak negative cooperativity for isomerization of isocitrate, with a Hill coefficient of 0.727 [PMID 19116142].
   enzyme: D-threo-isocitrate hydro-lyase (cis-aconitate-forming), encoded by acnA (b1276); cofactors: [4Fe-4S] iron-sulfur cluster; Km D-threo-isocitrate 14 µM, cis-aconitate 58 µM; evidence: experimental, PMID 7588761, 10585860, 19116142. Note: The enzyme shows negative cooperativity for isomerization of isocitrate, with a Hill coefficient of 0.718 [PMID 19116142].
   follows step 6
2. D-threo-isocitrate <=> glyoxylate + succinate (EC 4.1.3.1; ISOCIT-CLEAV-RXN)
   enzyme: isocitrate lyase, encoded by aceA (b4015); cofactors: Mg2+; inhibited by 3-nitropropanoate, 2-hydroxymalonate, Hg2+, 5,5'-dithio-bis-2-nitrobenzoate, 2-oxoglutarate, Ca2+, phosphoenolpyruvate (uncompetitive), iodoacetate, chloride, glycolate, itaconate (uncompetitive), 3-phospho-D-glycerate (competitive), oxalate (competitive), methylmalonate, allicin, cis-aconitate, succinate (uncompetitive), malonate (competitive), phosphoenolpyruvate (competitive), phosphoenolpyruvate; Km D-threo-isocitrate 63 µM, glyoxylate 130 µM, succinate 590 µM; evidence: experimental, PMID 15470117. Note: The kinetic parameters from [PMID 3281659] were determined at pH 7.3. Mn2+ can serve as an alternative cofactor for Mg2+ [PMID 3291954]. Phosphoenolpyruvate inhibited uncompetitively with respect to isocitrate, which may be physiologically relevant [PMID 17142397].
3. acetyl-CoA + H2O + glyoxylate => H+ + (S)-malate + coenzyme A (EC 2.3.3.9; MALSYN-RXN)
   enzyme: malate synthase A, encoded by aceB (b4014); cofactors: Mg2+; inhibited by pyruvate (competitive), oxalate (competitive); Km acetyl-CoA 22 µM, glyoxylate 55 µM; evidence: experimental, PMID 18714089, 2826399
   enzyme: malate synthase G, encoded by glcB (b2976); cofactors: Mg2+; inhibited by oxalate (competitive), glycolate (competitive), pyruvate; Km glyoxylate 21 µM, acetyl-CoA 9 µM; kcat glyoxylate 48.1 /s; evidence: experimental, PMID 4591144, 7925370, 12930982. Note: The Kd for glyoxylate is 600 µM [PMID 12662935].
4. (S)-malate + NAD+ <=> H+ + oxaloacetate + NADH (EC 1.1.1.37; MALATE-DEH-RXN)
   enzyme: malate dehydrogenase, encoded by mdh (b3236); Km (S)-malate 2600 µM, NAD+ 260 µM, NADH 61 µM, oxaloacetate 40 µM, oxaloacetate 49 µM, oxaloacetate 56 µM; kcat oxaloacetate 931 /s; evidence: experimental, PMID 2993232, 7647229
5. oxaloacetate + acetyl-CoA + H2O => H+ + citrate + coenzyme A (EC 2.3.3.3, 2.3.3.16, 2.3.3.1; CITSYN-RXN)
   enzyme: citrate synthase, encoded by gltA (b0720); activated by K+, ADP-D-ribose, acetyl-CoA (allosteric); inhibited by 2-oxoglutarate (allosteric), propanoyl-CoA, carboxymethyl-CoA, adenosine 3'-monophosphate (competitive), palmitoyl-CoA, NADH (allosteric), oxaloacetate (allosteric), 2-oxoglutarate (competitive), NAD+ (allosteric), ATP (competitive); Km acetyl-CoA 120 µM, oxaloacetate 26 µM, oxaloacetate 21 µM, acetyl-CoA 110 µM; kcat oxaloacetate 81 /s; evidence: experimental, PMID 3889909, 4382043, 16742424, 4291928, 11947025, 4359019, 1091285, 2277, 6339275, 6355385, 222408, 3276685, 3137924. Note: Purification of the enzyme from an unidentified E. coli strain [PMID 4900996] or E. coli B [PMID 4861588, 4867623, 4323232] has been reported.  Inhibition by NADH is pH-dependent [PMID 16742424, 4291928]; inhibition by NADH can be overcome by AMP [PMID 4291928] or K+ [PMID 222408]. Inhibition by NADH is competitive with the substrate acetyl-CoA [PMID 4359019].  Inhibition by 3'-AMP is competitive with acetyl-CoA [PMID 2277].
6. citrate <=> cis-aconitate + H2O (EC 4.2.1.3; ACONITATEDEHYDR-RXN)
   enzyme: citrate hydro-lyase, encoded by acnB (b0118); cofactors: [4Fe-4S] iron-sulfur cluster; Km cis-aconitate 16 µM, citrate 11000 µM; evidence: experimental, PMID 10585860, 19116142, 8932712. Note: The enzyme shows weak positive cooperativity for isomerization of citrate, with a Hill coefficient of 1.229 [PMID 19116142].
   enzyme: citrate hydro-lyase (cis-aconitate-forming), encoded by acnA (b1276); cofactors: [4Fe-4S] iron-sulfur cluster; Km cis-aconitate 58 µM, citrate 1160 µM; evidence: experimental, PMID 7588761, 10585860, 19116142

Genes (8): acnB, acnA, aceA, aceB, glcB, mdh, gltA, maeA

Identifier: GLYOXYLATE-BYPASS
Synonyms: glyoxylate bypass; glyoxylate shunt
Pathway class: Generation of Precursor Metabolites and Energy
Part of: superpathway of glyoxylate bypass and TCA
Evidence: experimental

Summary:
The glyoxylate cycle is a sequence of anaplerotic reactions that enables an organism to use substrates that enter central carbon metabolism at the level of acetyl-CoA as the sole carbon source. Such substrates include fatty acids, alcohols, and esters (often the products of fermentation), as well as waxes, alkenes, and methylated compounds.

The pathway is essentially a modified version of the TCA cycle I (prokaryotic) that bypasses those steps in the cycle that lead to a loss of CO2. The glyoxylate cycle uses a two-step bypass. The first key enzyme, isocitrate lyase (EC 4.1.3.1), converts D-threo-isocitrate to form succinate and glyoxylate. The second key enzyme, aceB (b4014) product (EC 2.3.3.9), condenses glyoxylate and another molecule of acetyl-CoA to form (S)-malate. The subsequent oxidation of malate regenerates the initial acetyl-CoA acceptor molecule of the TCA cycle, oxaloacetate. In this way any intermediate of the TCA cycle can be withdrawn from the cycle and used for cell carbon biosynthesis.

In Escherichia coli the pathway is active when growth on two-carbon compounds requires conservation of four-carbon TCA intermediates. Two acetyl-CoA are taken up per turn. The glyoxylate cycle is repressed during growth on glucose and induced by growth on acetate [PMID 2512996, 6378912, 6389540, 6329757].

Acetyl-CoA is generated by acetate conversion to acetyl-CoA or by β oxidation of fatty acids.
